# Thyroglobulin Drug Metabolism (SMP0127815)

Organism: Homo sapiens
Category: Metabolic

## Proteins
Thyroglobulin (TG, P01266)

## Compounds and other labels in the diagram
Amino acids; Protein

## References
PMID 8094490, PMID 3595599, PMID 9186272